Decreased, Glomerular filtration
Key event 819, AOP-Wiki

Level of organisation: Tissue
Organ: kidney
Component: process glomerular filtration (GO:0003094), action decreased
Upstream events: Occurrence, Cytoplasmic vacuolization (Renal tubule); Occurrence, Cystic dilatation (renal tubule); Occurrence, Cytoplasmic vacuolization (podocyte)
Downstream events: Occurrence, Kidney toxicity
Taxa (evidence): Sprague-Dawley, human

Part of:
- Kidney dysfunction by decreased thyroid hormone (AOP 128, as key event)